alpha-D,D-Hep-(1->2)-alpha-L,D-Hep-(1->3)-alpha-L,D-Hep-(1->5)-tetra-acylated lipid A (H. pylori) (cpd46731) in ModelSEED biochemistry

formula C111H205N3O44P, charge -1, mass 2316.808; SMILES CCCCCCCCCCCCCCCCCC(=O)O[C@H](CCCCCCCCCCCCC)CC(=O)N[C@H]1[C@H](OC[C@H]2O[C@H](OP(=O)([O-])OCC[NH3+])[C@H](NC(=O)C[C@H](O)CCCCCCCCCCCCCCC)[C@@H](OC(=O)C[C@H](O)CCCCCCCCCCCCC)[C@@H]2O)O[C@H](CO[C@]2(C(=O)[O-])C[C@@H](O)[C@@H](O[C@H]3O[C@H]([C@@H](O)CO)[C@@H](O)[C@H](O[C@@H]4O[C@H]([C@H](O)CO)[C@@H](O)[C@H](O)[C@@H]4O[C@@H]4O[C@H]([C@H](O)CO)[C@@H](O)[C@H](O)[C@@H]4O)[C@@H]3O)[C@@H]([C@H](O)CO)O2)[C@@H](O)[C@@H]1O; InChIKey RKFZELQOFWWHJQ-JHZPZKKMSA-M

MetaCyc CPD2DNV-16

Formed in:
- ADP-D-glycero-D-manno-heptose + alpha-Hep-(1->3)-alpha-Hep-(1->5)-tetra-acylated lipid A (H. pylori) <=> ADP + H+ + alpha-D,D-Hep-(1->2)-alpha-L,D-Hep-(1->3)-alpha-L,D-Hep-(1->5)-tetra-acylated lipid A (H. pylori) (rxn59096)
Consumed in:
- UDP-D-galactopyranose + alpha-D,D-Hep-(1->2)-alpha-L,D-Hep-(1->3)-alpha-L,D-Hep-(1->5)-tetra-acylated lipid A (H. pylori) <=> UDP + H+ + beta-D-Gal-(1->7)-alpha-D,D-Hep-(1->2)-alpha-L,D-Hep-(1->3)-alpha-L,D-Hep-(1->5)-tetra-acylated lipid A (H. pylori) (rxn59994)